mmu-miR-214-3p
Mus musculus, miRTarBase

Content: experimentally tested microRNA to target interactions; genes are those of the organism named

Repressed targets with strong evidence (10):
- Sp7 (Sp7 transcription factor 7): Luciferase reporter assay, qRT-PCR, Western blot; PMID 23579289
- Dio3 (deiodinase, iodothyronine type III): Luciferase reporter assay; PMID 27014189
- Ezh2 (enhancer of zeste 2 polycomb repressive complex 2 subunit): Reporter assay;Other; PMID 19818710
- Pten (phosphatase and tensin homolog): Luciferase reporter assay, qRT-PCR, Western blot; PMID 25826666
- Pou4f2 (POU domain, class 4, transcription factor 2): GFP reporter assay, Northern blot, Western blot, qRT-PCR (site GAAGGAGUUGCGCCUGCUGU); PMID 17490655
- C1qtnf9 (C1q and tumor necrosis factor related protein 9): Luciferase reporter assay, qRT-PCR, RNA-seq, Western blotting; PMID 31694459
- Ccn2 (cellular communication network factor 2): Luciferase reporter assay, qRT-PCR, Western blot; PMID 27714787
- Lep (leptin): ELISA, Luciferase reporter assay, qRT-PCR; PMID 33832988
- Atg12 (autophagy related 12): Luciferase reporter assay, qRT-PCR, Western blot; PMID 27397902
- Ikbkb (inhibitor of kappaB kinase beta): Immunofluorescence, Luciferase reporter assay, qRT-PCR, Western blotting; PMID 33714889

Weak evidence from HITS-CLIP, PMID 19536157 (1):
- Pon2 (paraoxonase 2)

Weak evidence from HITS-CLIP, PMID 21258322 (9):
- Msrb3 (methionine sulfoxide reductase B3)
- Csnk1e (casein kinase 1, epsilon)
- Ccl9 (C-C motif chemokine ligand 9)
- Vash1 (vasohibin 1)
- Golga2 (golgin A2)
- Homez (homeodomain leucine zipper-encoding gene)
- Cd59a (CD59a antigen)
- 4921536K21Rik (RIKEN cDNA 4921536K21 gene)
- Otop1 (otopetrin 1)

Weak evidence from HITS-CLIP, PMID 23142080 (2):
- Sdf2l1 (stromal cell-derived factor 2-like 1)
- Pkn3 (protein kinase N3)

Weak evidence from HITS-CLIP, PMID 23597149 (3):
Ncan, Itgav, Klc1

Weak evidence from HITS-CLIP, PMID 25083871 (2):
- Scrt2 (scratch family zinc finger 2)
- Fbxl14 (F-box and leucine-rich repeat protein 14)
